UDP-glucose:curcumin glucosyltransferase
KEGG reaction R08813

Equation
Curcumin + UDP-glucose <=> Curcumin monoglucoside + UDP

Compounds
- UDP (C00015, C9H14N2O12P2)
- UDP-glucose (C00029, C15H24N2O17P2)
- Curcumin (C10443, C21H20O6)
- Curcumin monoglucoside (C17749, C27H30O11)

Substrate-product pairs
- UDP / UDP-glucose (RC00005)
- Curcumin / Curcumin monoglucoside (RC00171)

Pathways
- Stilbenoid, diarylheptanoid and gingerol biosynthesis (map00945)
- Biosynthesis of secondary metabolites (map01110)

Enzymes
- (EC 2.4.1.-)

Orthologs
- UDP-glucose glucosyltransferase (CAUGT2, K13235)
